MNXR111668: reaction in the MetaNetX namespace

Reaction: Reduced acceptor + geranoyl-CoA = Citronellyl-CoA + Acceptor
Not balanced or not checked.
Compounds:
- Reduced acceptor (MNXM1102419; keggC:C00030)
- geranoyl-CoA (MNXM1371415; chebi:57377), C31H46N7O17P3S, charge -4, SMILES CC(C)=CCC/C(C)=C/C(=O)SCCNC(=O)CCNC(=O)[C@H](O)C(C)(C)COP(=O)([O-])OP(=O)([O-])OC[C@H]1O[C@@H](N2C=NC3=C2N=CN=C3N)[C@H](O)[C@@H]1OP(=O)([O-])[O-]
- Citronellyl-CoA (MNXM737410; keggC:C16464), C31H52N7O17P3S, charge 0, SMILES CC(C)=CCCC(C)CC(=O)SCCNC(=O)CCNC(=O)[C@H](O)C(C)(C)COP(=O)(O)OP(=O)(O)OC[C@H]1O[C@@H](N2C=NC3=C2N=CN=C3N)[C@H](O)[C@@H]1OP(=O)(O)O
- Acceptor (MNXM8975; keggC:C00028)
EC numbers: 1.3.99.-

The same reaction in each source database:
- KEGG R08089: Citronellyl-CoA + Acceptor <=> Geranoyl-CoA + Reduced acceptor
